mouse Cfh PMID:29070671
GO-CAM causal activity model. Organism: Mus musculus.

Activities:
1. protein binding, enabled by Cfh [PMID 29070671]
   input: Prnp [PMID 29070671]
2. activity of Cfh [PMID 29070671]
   is causally upstream of or within neuromuscular process [PMID 29070671]
3. protein binding, enabled by Prnp [PMID 29070671]
   input: Cfh [PMID 29070671]

Gene products: Cfh, Prnp